A KEGG ortholog group

Reactions catalysed
- CTP + Ethanolamine phosphate <=> Diphosphate + CDP-ethanolamine (R02038)
- CTP + 2-Aminoethylphosphonate <=> Diphosphate + CMP-2-aminoethylphosphonate (R04247)

Pathways
- Phosphonate and phosphinate metabolism (map00440)
- Glycerophospholipid metabolism (map00564)
- Metabolic pathways (map01100)

Modules
- Phosphatidylethanolamine (PE) biosynthesis, ethanolamine => PE (M00092)

Diseases
- Hereditary spastic paraplegia (H00266)

Functional classification
- Enzymes > 2. Transferases > 2.7  Transferring phosphorus-containing groups > 2.7.7  Nucleotidyltransferases > 2.7.7.14  this ortholog

Name of this ortholog: ethanolamine-phosphate cytidylyltransferase
KEGG ortholog K00967
Symbol: PCYT2
EC: 2.7.7.14

Genes in model organisms
- Homo sapiens (human): PCYT2
- Mus musculus (house mouse): Pcyt2
- Drosophila melanogaster (fruit fly): Pect
- Caenorhabditis elegans (nematode): pcyt-2.2, pcyt-2.1
- Saccharomyces cerevisiae (budding yeast): ECT1
- Arabidopsis thaliana (thale cress): PECT1
- Rattus norvegicus (rat): Pcyt2
- Danio rerio (zebrafish): pcyt2
- Schizosaccharomyces pombe (fission yeast): ect1
- Oryza sativa japonica (Japanese rice): 4344972, 4348512, 4349636, 4351359

Cross-references
- COG: COG0615
- GO: 0004306

References
- Min-Seok R et al. Isolation and characterization of ECT1 gene encoding CTP: phosphoethanolamine cytidylyltransferase of Saccharomyces cerevisiae. J Biochem 120:1040-7 (1996) PMID:8982874
